Reaction: H2O + UDP <-> Phosphate + UMP (SABIO-RK)

Homo sapiens: acid phosphatase (EC 3.1.3.2), ACP5 (P13686). Source: Purification and characterization of a tartrate-resistant acid phosphatase from human osteoclastomas (PMID 2775236).
  UDP + H2O => UMP + Phosphate; tissue osteoclastoma cell; rate law Michaelis-Menten; pH 5.7, 25 °C; kcat/Km(UDP) 129 M^-1 s^-1, kcat 79 s^-1, Km(UDP) 0.000615 M, concentration(unknown compound) 0.00025 to 0.004 M, concentration(UDP) 0.00025 to 0.004 M
Homo sapiens: apyrase (EC 3.6.1.5), ENTPD3 (O75355). Source: Comparative hydrolysis of P2 receptor agonists by NTPDases 1, 2, 3 and 8 (PMID 18404504).
  H2O + UDP => Phosphate + UMP; cofactor Ca2+; rate law Michaelis-Menten; recombinant; pH 7.4, 37 °C; Km(UDP) 6.7e-05 ± 3e-06 M, Vmax 2.833e-06 ± 1.667e-07 mol s^-1 g^-1, concentration(Ca2+) 0.005 M, concentration(UDP) 2e-05 to 0.0015 M
Homo sapiens: apyrase (EC 3.6.1.5), ENTPD1 (P49961). Source: Comparative hydrolysis of P2 receptor agonists by NTPDases 1, 2, 3 and 8 (PMID 18404504).
  UDP + H2O => UMP + Phosphate; cofactor Ca2+; rate law Michaelis-Menten; recombinant; pH 7.4, 37 °C; Vmax 1.317e-05 ± 6.667e-07 mol s^-1 g^-1, concentration(Ca2+) 0.005 M, Km(UDP) 0.000135 ± 1e-05 M, concentration(UDP) 2e-05 to 0.0015 M
Mus musculus: apyrase (EC 3.6.1.5), Entpd1 (P55772). Source: Comparative hydrolysis of P2 receptor agonists by NTPDases 1, 2, 3 and 8 (PMID 18404504).
  UDP + H2O => Phosphate + UMP; cofactor Ca2+; rate law Michaelis-Menten; recombinant; pH 7.4, 37 °C; concentration(UDP) 2e-05 to 0.0015 M, Km(UDP) 9.2e-05 ± 6e-06 M, concentration(Ca2+) 0.005 M, Vmax 3.583e-05 ± 1.5e-06 mol s^-1 g^-1
Mus musculus: apyrase (EC 3.6.1.5), Entpd3 (Q8BFW6). Source: Cloning and characterization of mouse nucleoside triphosphate diphosphohydrolase-3 (PMID 15130768).
  H2O + UDP => Phosphate + UMP; tissue spleen; rate law Michaelis-Menten; recombinant; pH 7.4, 37 °C; concentration(unknown compound) 0.064 mg/ml, Km(UDP) 2.7e-05 ± 2e-06 M, concentration(UDP) 5e-06 to 0.0002 M, Vmax 2.333e-06 ± 1.667e-07 katal g^-1
Mus musculus: apyrase (EC 3.6.1.5), Entpd8 (Q8K0L2). Source: Cloning and characterization of mouse nucleoside triphosphate diphosphohydrolase-8 (PMID 15122917).
  UDP + H2O => UMP + Phosphate; cofactor Ca2+; rate law Michaelis-Menten; recombinant; pH 6.4, 37 °C; Km(UDP) 0.000171 ± 1.5e-05 M, concentration(Ca2+) 0.005 M, concentration(UDP) 5e-06 to 0.0002 M, Vmax 1.8e-05 ± 1e-06 mol s^-1 g^-1
Rattus norvegicus: apyrase (EC 3.6.1.5), Entpd8 (Q5DRK1). Source: Comparative hydrolysis of P2 receptor agonists by NTPDases 1, 2, 3 and 8 (PMID 18404504).
  UDP + H2O => Phosphate + UMP; cofactor Ca2+; rate law Michaelis-Menten; recombinant; pH 7.4, 37 °C; Vmax 2.283e-05 ± 1.333e-06 mol s^-1 g^-1, Km(UDP) 0.00178 ± 0.00014 M, concentration(Ca2+) 0.005 M, concentration(UDP) 2e-05 to 0.0015 M
Rattus norvegicus: nucleoside-diphosphatase (EC 3.6.1.6), Cant1 (Q8K4Y7). Source: Cloning, expression, and functional characterization of a Ca(2+)-dependent endoplasmic reticulum nucleoside diphosphatase (PMID 12167635).
  UDP + H2O => Phosphate + UMP; tissue brain; cofactor Ca2+; rate law Michaelis-Menten; recombinant; pH 7; Km(UDP) 0.000216 ± 1.4e-05 M, concentration(UDP) 0 to 0.002 M, concentration(Ca2+) 0 to 0.004 M